MNXR199210: reaction in the MetaNetX namespace

Reaction: 4-Carboxy-1-hydroxybutyryl-ThPP + Enzyme N6-(lipoyl)lysine = thiamine diphosphate + [Dihydrolipoyllysine-residue succinyltransferase] S-glutaryldihydrolipoyllysine
Not balanced or not checked.
Compounds:
- 4-Carboxy-1-hydroxybutyryl-ThPP (MNXM1556156; keggC:C22667), C17H27N4O10P2S, charge 1, SMILES CC1=NC(N)=C(C[N+]2=C(C(O)CCCC(=O)O)SC(CCOP(=O)(O)OP(=O)(O)O)=C2C)C=N1
- Enzyme N6-(lipoyl)lysine (MNXM741250; keggC:C15972), C8H14NOS2*, charge 0, SMILES [*]NC(=O)CCCC[C@@H]1CCSS1
- thiamine diphosphate (MNXM256; chebi:58937), C12H16N4O7P2S, charge -2, SMILES CC1=NC(N)=C(C[N+]2=CSC(CCOP(=O)([O-])OP(=O)([O-])[O-])=C2C)C=N1
- [Dihydrolipoyllysine-residue succinyltransferase] S-glutaryldihydrolipoyllysine (MNXM740465; keggC:C06157), C13H22NO4S2*, charge 0, SMILES [*]NC(=O)CCCC[C@@H](S)CCSC(=O)CCCC(=O)O
EC numbers: 1.2.4.-

The same reaction in each source database:
- KEGG R13167: 4-Carboxy-1-hydroxybutyryl-ThPP + Enzyme N6-(lipoyl)lysine <=> [Dihydrolipoyllysine-residue succinyltransferase] S-glutaryldihydrolipoyllysine + Thiamin diphosphate
